Phenylthiourea
Danio rerio, Comparative Toxicogenomics Database, MeSH D010670

Phenylthiourea results in increased expression of mRNA:
- slc5a5, tg, tpo, tshba (PMID 25962731)
- me1, mgst3a, nqo1 (PMID 38400677)
- cyp1a (PMID 15183118)

Phenylthiourea results in decreased expression of protein:
- rbp4 (PMID 18316031)
- tyr (PMID 26051519)

Phenylthiourea results in decreased expression of mRNA:
- rbp4 (PMID 16929533)

Interactions in context:
- AHR2 protein promotes the reaction [Phenylthiourea results in increased expression of CYP1A mRNA] (PMID 15183118)
- [Phenylthiourea co-treated with isobavachalcone] results in increased expression of BAXA mRNA (PMID 38400677)
- [Phenylthiourea co-treated with isobavachalcone] results in increased expression of BCL2A mRNA (PMID 38400677)
- [Phenylthiourea co-treated with isobavachalcone] results in decreased expression of CAT mRNA (PMID 38400677)
- [Phenylthiourea co-treated with isobavachalcone] results in decreased expression of CPT1AA mRNA (PMID 38400677)
- Phenylthiourea inhibits the reaction [Tetrachlorodibenzodioxin results in increased expression of CYP1A mRNA] (PMID 15183118)
- [Phenylthiourea co-treated with isobavachalcone] results in decreased expression of GRIN1B mRNA (PMID 38400677)
- Phenylthiourea inhibits the reaction [isobavachalcone results in increased expression of GSTO2 mRNA] (PMID 38400677)
- [Phenylthiourea co-treated with isobavachalcone] results in increased expression of KEAP1A mRNA (PMID 38400677)
- isobavachalcone promotes the reaction [Phenylthiourea results in increased expression of ME1 mRNA] (PMID 38400677)
- isobavachalcone inhibits the reaction [Phenylthiourea results in increased expression of MGST3A mRNA] (PMID 38400677)
- isobavachalcone inhibits the reaction [Phenylthiourea results in increased expression of NQO1 mRNA] (PMID 38400677)
- [Phenylthiourea co-treated with isobavachalcone] results in decreased expression of PPARAB mRNA (PMID 38400677)
- [Phenylthiourea co-treated with isobavachalcone] results in increased expression of SCD mRNA (PMID 38400677)
- Phenylthiourea inhibits the reaction [isobavachalcone results in increased expression of SOD1 mRNA] (PMID 38400677)
- [Phenylthiourea co-treated with isobavachalcone] results in increased expression of SREBF2 mRNA (PMID 38400677)

Effects on cell and tissue processes:
- Phenylthiourea results in increased negative regulation of melanin biosynthetic process, in Embryo, Nonmammalian (PMID 38400677)
- Phenylthiourea results in decreased pigment accumulation, in Embryo, Nonmammalian (PMID 36272374)
- Phenylthiourea results in decreased pigment accumulation in tissues, in Embryo, Nonmammalian (PMID 29258954)
- Phenylthiourea results in decreased pigmentation, in Embryo, Nonmammalian (PMID 26051519)
- [Phenylthiourea co-treated with isobavachalcone] results in increased positive regulation of lipid storage, in Embryo, Nonmammalian, Yolk Sac, Liver (PMID 38400677)
- Phenylthiourea results in decreased positive regulation of melanin biosynthetic process, in Embryo, Nonmammalian (PMID 26051519)
- [Phenylthiourea co-treated with isobavachalcone] results in decreased swim bladder morphogenesis, in Embryo, Nonmammalian, Air Sacs (PMID 38400677)
